Regulon: ARG81 regulon
Organism: Candida albicans SC5314
Source: YEASTRACT+
Targets: 91 genes: 0 with DNA binding evidence, 91 with expression evidence, 0 with both
Sign: positive means that the factor raises the gene's expression
Systematic name: C1_09090C_A
Product: Arg81p

Microarray analysis - WT vs TF Deletion (indirect evidence; PMID 22359502). Strain DAY185. Condition: Grown from overnight YPD cultures and inoculated into 50 ml Spider medium at OD 0.2 for 8 hours at 37°C with 220-rpm agitation. Transcription factor gene deletion. Genes positively regulated (19):
ALS4, ARG81, C2_00750W_A, C3_06860C_A, CAT1, CSH1, CSR1, HSP70, HSP90, IFF6, PGA13, PIL1, PIR1, PRA1, RBR1, SCW11, YWP1, ZRT101, ZRT2

Microarray analysis - WT vs TF Deletion (indirect evidence; PMID 22359502). Strain DAY185. Condition: Grown from overnight YPD cultures and inoculated into 50 ml Spider medium at OD 0.2 for 8 hours at 37°C with 220-rpm agitation. Transcription factor gene deletion. Genes negatively regulated (72):
ADH1, ADH5, ALS3, ARO8, ARO9, C1_08350C_A, C1_08610C_A, C1_11270W_A, C3_00170C_A, C3_07350W_A, C4_00860C_A, C4_01710C_A, C5_05210W_A, C7_01510W_A, CHT2, CHT3, CPH2, CRH11, CRH12, CSA1, DCW1, DFG5, EAP1, ECE1, ECM331,
ERG1, ERG11, ERG3, ERG6, EXG2, FAV2, GNP1, GPD1, GPD2, HTA2, HWP1, HYR1, IHD1, KIP4, MAE1, PCK1, PGA1, PGA17, PGA23, PGA34, PGA4, PGA45, PGA48, PGA54, PGA56,
PGA7, PHO89, PHR1, PHR2, PIN3, PLB3, RBD1, RBT1, RBT5, RCT1, RLM1, SAP4, SAP5, SAP6, SOD5, SUN41, TRR1, TYE7, UGP1, UME6, YAK1, YHB1
